Dactinomycin
Gallus gallus, Comparative Toxicogenomics Database, MeSH D003609

Interactions in context:
- Dactinomycin inhibits the reaction [Heptachlor results in increased activity of ALAS1 protein] (PMID 9879810)
- Dactinomycin inhibits the reaction [BTC protein results in increased expression of ID1 mRNA] (PMID 18325989)
- Dactinomycin inhibits the reaction [BTC protein results in increased expression of ID3 mRNA] (PMID 18325989)
- Dactinomycin inhibits the reaction [BTC protein results in increased expression of ID4 mRNA] (PMID 18325989)

Effects on cell and tissue processes:
- Dactinomycin inhibits the reaction [ferric nitrilotriacetate promotes the reaction [Glutethimide results in increased porphyrin-containing compound biosynthetic process]], in Hepatocytes, Cells, Cultured (PMID 2759551)
- Dactinomycin inhibits the reaction [ferric nitrilotriacetate promotes the reaction [[Glutethimide results in increased porphyrin-containing compound biosynthetic process] which results in increased abundance of Coproporphyrins]], in Hepatocytes, Cells, Cultured (PMID 2759551)
- Dactinomycin inhibits the reaction [ferric nitrilotriacetate promotes the reaction [[Glutethimide results in increased porphyrin-containing compound biosynthetic process] which results in increased abundance of Uroporphyrins]], in Hepatocytes, Cells, Cultured (PMID 2759551)
